CSG2 (SGD:S000000240)
GO-CAM causal activity model. Organism: Saccharomyces cerevisiae S288C.

Annotated activities:
- CSG2 has enzyme regulator activity; input Mannosyl phosphorylinositol ceramide synthase CSH1-CSG2; input Mannosyl phosphorylinositol ceramide synthase SUR1-CSG2 [PMID 12954640]
- CSG2 acts in intracellular calcium ion homeostasis [PMID 7854312]
- CSG2 acts in glycosphingolipid biosynthetic process [PMID 8063782]
Other statements:
- CSG2 (located in endoplasmic reticulum) [PMID 26928762]
- CSG2 (located in fungal-type vacuole) [PMID 26928762]